Pathway figure: Toll-like receptor 4 (TLR4) is a central intermediary between abused drugs and glia
Paper: Glial mechanisms underlying substance use disorders. K.E. Linker, et al. Eur J Neurosci. ;50(3):2574-2589. PMC6428630, Figure 1:
Automatic matches of the figure's words to Homo sapiens gene names (unchecked): TLR4, MYD88, NFKB1, NFKB2, REL, RELA, RELB, CXCL1, CXCL2, CXCL10, CXCL9, CXCL6, CXCL11, CXCL5, CXCL14, CXCL3, CXCL8, PF4, PPBP, CXCL12, CXCL13

Caption: Toll-like receptor 4 (TLR4) is a central intermediary between abused drugs and glia. Morphine is a direct agonist of TLR4 and binds to a unique binding site in the myeloid differentiation factor 2 (MD-2) domain of the TLR4 receptor. Cocaine is a direct agonist for TLR4 and binds to a domain in the MD-2 region of the receptor, this binding site is the same site of (+)-naltrexone. Alcohol promotes active endocytosis of TLR4 receptors by modulating lipid rafts. TLR4 activation causes the translocation of the transcription factor nuclear factor kappa-light-chain-enhancer of activated B cells (Nf-κβ) to the nucleus via the myeloid differentiation primary response 88 (MyD88) pathway and MyD88-independent pathways.
